Organism: Homo sapiens

Regulation collected from pathway and interaction resources:
Signalling regulators without a cited paper, each activates [this gene product]: EP300, JUNB [Wang]
RUNX2 (Runt-related transcription factor 2) induces transcription of [this gene product] [ExTRI, GEREDB, NTNU.Curated; PMID 12369786, 17434448, 17950631]
FOSB+JUN complex induces transcription of [this gene product] [ExTRI, GEREDB, NTNU.Curated; PMID 12489182, 15308641]
FOSB+JUNB complex induces transcription of [this gene product] [ExTRI, GEREDB, NTNU.Curated; PMID 12489182, 15308641]
FOSB+JUND complex induces transcription of [this gene product] [ExTRI, GEREDB, NTNU.Curated; PMID 12489182, 15308641]
FOSL1+JUN complex induces transcription of [this gene product] [ExTRI, GEREDB, NTNU.Curated; PMID 12489182, 15308641]
FOSL1+JUNB complex induces transcription of [this gene product] [ExTRI, GEREDB, NTNU.Curated; PMID 12489182, 15308641]
FOSL1+JUND complex induces transcription of [this gene product] [ExTRI, GEREDB, NTNU.Curated; PMID 12489182, 15308641]
FOSL2+JUN complex induces transcription of [this gene product] [ExTRI, GEREDB, NTNU.Curated; PMID 12489182, 15308641]
FOSL2+JUNB complex induces transcription of [this gene product] [ExTRI, GEREDB, NTNU.Curated; PMID 12489182, 15308641]
FOSL2+JUND complex induces transcription of [this gene product] [ExTRI, GEREDB, NTNU.Curated; PMID 12489182, 15308641]
FOS+JUN complex induces transcription of [this gene product] [ExTRI, GEREDB, NTNU.Curated; PMID 12489182, 15308641]
FOS+JUNB complex induces transcription of [this gene product] [ExTRI, GEREDB, NTNU.Curated; PMID 12489182, 15308641]
FOS+JUND complex induces transcription of [this gene product] [ExTRI, GEREDB, NTNU.Curated; PMID 12489182, 15308641]
JUN complex induces transcription of [this gene product] [ExTRI, GEREDB, NTNU.Curated; PMID 12489182, 15308641]
JUNB complex induces transcription of [this gene product] [ExTRI, GEREDB, NTNU.Curated; PMID 12489182, 15308641]
JUNB+JUND complex induces transcription of [this gene product] [ExTRI, GEREDB, NTNU.Curated; PMID 12489182, 15308641]
JUND complex induces transcription of [this gene product] [ExTRI, GEREDB, NTNU.Curated; PMID 12489182, 15308641]
JUN+JUNB complex induces transcription of [this gene product] [ExTRI, GEREDB, NTNU.Curated; PMID 12489182, 15308641]
JUN+JUND complex induces transcription of [this gene product] [ExTRI, GEREDB, NTNU.Curated; PMID 12489182, 15308641]
CTNNB1 (Catenin beta-1) induces transcription of [this gene product] [TFactS; PMID 19213727]
FOS (Protein c-Fos) induces transcription of [this gene product] [ExTRI, NTNU.Curated; PMID 12489182]
GLI1 (Transcription activator GLI1) represses transcription of [this gene product] [TFactS; PMID 19095649]
KLF4 (Krueppel-like factor 4) induces transcription of [this gene product] [ExTRI, NTNU.Curated; PMID 23558921]
SMAD2 (SMAD family member 2) induces transcription of [this gene product] [TFactS; PMID 12489180]
SMAD3 (SMAD family member 3) induces transcription of [this gene product] [TFactS; PMID 12489180]
SMAD4 (SMAD family member 4) induces transcription of [this gene product] [TFactS; PMID 12489180]
hsa-miR-642a-5p targets the mRNA of [this gene product] [miRTarBase; PMID 32952566]
hsa-miR-708 targets the mRNA of [this gene product] [miRTarBase; PMID 32952566]

Intercellular roles and location: ecm, extracellular, intracellular, ligand, secreted

Target: DMP1
Identifier: Q13316
Protein name: Dentin matrix acidic phosphoprotein 1